Cryopreservation process alters the expression of genes involved in pathways associated with the fertility of bull spermatozoa
Cryopreservation process alters the expression of genes involved in pathways associated with the fertility of bull spermatozoa. John Peter Ebenezer Samuel King, et al. Front Genet. 2022;13:1025004. PMC9640914, F5

Network analysis of all downregulated genes in the cryopreserved samples. MAPK signalling pathway, fluid shear and stress atherosclerosis, cytoskeletal protein binding, and the oestrogen signalling pathway are mapped.
